# Antitoxin RelB (relB, b1564, UniProt P0C079)

Organism: Escherichia coli K-12 MG1655
General function: transcription, DNA-templated
Specific function: Antitoxin component of a type II toxin-antitoxin (TA) module. Counteracts the effect of cognate toxin RelE via direct protein-protein interaction, preventing RelE from entering the ribosome A site and thus inhibiting its endoribonuclease activity. An autorepressor of relBE operon transcription. 2 RelB dimers bind to 2 operator sequences; DNA-binding and repression is stronger when complexed with toxin/corepressor RelE by conditional cooperativity (PubMed:18501926, PubMed:22981948). Increased transcription rate of relBE and activation of relE is consistent with a lower level of RelB in starved cells due to degradation of RelB by protease Lon.Seems to be a principal mediator of cell death in liquid media.

## Gene Ontology
Function: DNA binding; regulation of transcription, DNA-templated; transcription, DNA-templated